Organism: Symbiobacterium thermophilum (strain DSM 24528 / JCM 14929 / IAM 14863 / T)

Sub-pathway: GMP from XMP (L-Gln route)
Step 1 of 1: GMP synthase [glutamine-hydrolyzing], gene guaA (STH501), UniProt Q67S57, EC 6.3.5.2
  XMP + L-glutamine + ATP + H2O = GMP + L-glutamate + AMP + diphosphate + 2 H(+) [RHEA:11680]
  Evidence for the pathway: by sequence model

Pathway: GMP biosynthesis (purine metabolism) in Symbiobacterium thermophilum (strain DSM 24528 / JCM 14929 / IAM 14863 / T).
